MNXR150718: geranyl-diphosphate diphosphate-lyase (cyclizing, 1,8-cineole-forming)

Reaction: (2E)-geranyl diphosphate (MNXM100) + H2O (WATER) = diphosphate (MNXM11) + 1,8-cineole (MNXM734504)
Mass and charge balanced.
EC numbers: 4.2.3.108 (1,8-cineole synthase)

The same reaction in each source database:
- KEGG R09964 (geranyl-diphosphate diphosphate-lyase (cyclizing, 1,8-cineole-forming)): Geranyl diphosphate + H2O <=> 1,8-Cineole + Diphosphate
- MetaCyc RXN-12980: geranyl diphosphate + H2O => 1,8-cineole + diphosphate
- Rhea 32543: (2E)-geranyl diphosphate + H2O = 1,8-cineole + diphosphate
- SABIO-RK 13134: H2O + Geranyl diphosphate = Diphosphate + 1,8-Cineole
- ModelSEED rxn16811 (geranyl-diphosphate diphosphate-lyase (cyclizing, 1,8-cineole-forming); 1,8-cineole synthase; R09964): H2O + Geranyldiphosphate = PPi + H+ + 1,8-Cineol
